FOXD1 (forkhead box D1)
Homo sapiens, CollecTRI2

Regulator class: DNA-binding transcription factor
Content: signed links from curated resources and from text mining of abstracts (ExTRI2); counts in brackets are statements of an increase or a decrease

Activated targets (29):
- ACTA2 (actin alpha 2, smooth muscle): ExTRI2; PMID 23924232
- AGT (angiotensinogen): ExTRI2 (2 up, 0 down); PMID 28665931
- AXIN2 (axin 2): ExTRI2; PMID 36445780
- BCL2 (BCL2 apoptosis regulator): ExTRI2; PMID 38092733
- CCN2 (cellular communication network factor 2): ExTRI2 (4 up, 1 down); PMID 33837564, 24318933, 32020419, 32291573
- CCND1 (cyclin D1): ExTRI2; PMID 35738443
- CDH2 (cadherin 2): ExTRI2; PMID 35112956
- CTNNB1 (catenin beta 1): ExTRI2; PMID 35738443
- DKK1 (dickkopf Wnt signaling pathway inhibitor 1): ExTRI2; PMID 37906341
- EDNRA (endothelin receptor type A): ExTRI2; PMID 34355294
- EDNRB (endothelin receptor type B): ExTRI2; PMID 34355294
- LGALS3 (galectin 3): ExTRI2 (3 up, 0 down); PMID 31795213
- LGR5 (leucine rich repeat containing G protein-coupled receptor 5): ExTRI2; PMID 37203394
- LIN28A (lin-28 RNA binding posttranscriptional regulator A): ExTRI2; PMID 30661985
- LMNB1 (lamin B1): ExTRI2; PMID 37840569
- NR0B1 (nuclear receptor subfamily 0 group B member 1): ExTRI2; PMID 24496101
- PDGFRB (platelet derived growth factor receptor beta): ExTRI2; PMID 29667914, 26731474
- PGF (placental growth factor): ExTRI2, GOA, NTNU Curated (4 up, 0 down); PMID 13678594, 31395028
- PLK2 (polo like kinase 2): ExTRI2; PMID 29864920, 35738965
- PRKAR1A (protein kinase cAMP-dependent type I regulatory subunit alpha): ExTRI2, NTNU Curated (2 up, 0 down); PMID 11943768
- RALA (RAS like proto-oncogene A): ExTRI2; PMID 36229838
- SERPINE1 (serpin family E member 1): ExTRI2, NTNU Curated; PMID 15716278
- SIX3 (SIX homeobox 3): ExTRI2; PMID 29679559
- SMAD4 (SMAD family member 4): ExTRI2; PMID 36445780
- SNAI2 (snail family transcriptional repressor 2): ExTRI2 (2 up, 0 down); PMID 34348789
- SOX2 (SRY-box transcription factor 2): ExTRI2; PMID 37203394
- VAX1 (ventral anterior homeobox 1): ExTRI2; PMID 29679559
- VIM (vimentin): ExTRI2 (3 up, 0 down); PMID 35112956, 30562753
- ZNF532 (zinc finger protein 532): ExTRI2 (3 up, 0 down); PMID 35112956

Repressed targets (20):
- AGTRAP (angiotensin II receptor associated protein): ExTRI2 (1 up, 1 down); PMID 28665931
- CDH1 (cadherin 1): ExTRI2; PMID 35112956
- CDKN1A (cyclin dependent kinase inhibitor 1A): ExTRI2 (2 up, 1 down); PMID 29620165, 37563111
- CDKN1C (cyclin dependent kinase inhibitor 1C): ExTRI2 (0 up, 2 down); PMID 29284139
- CDX2 (caudal type homeobox 2): ExTRI2 (0 up, 3 down); PMID 30635407, 32950501
- DCN (decorin): ExTRI2, NTNU Curated (0 up, 3 down); PMID 24284212
- DCTN6 (dynactin subunit 6): ExTRI2 (0 up, 2 down); PMID 25462566
- EFNA5 (ephrin A5): GEREDB; PMID 19450575
- FOXG1 (forkhead box G1): GEREDB; PMID 19450575
- G3BP2 (G3BP stress granule assembly factor 2): ExTRI2 (1 up, 1 down); PMID 32967107
- HGF (hepatocyte growth factor): ExTRI2; PMID 30810761
- IL1B (interleukin 1 beta): ExTRI2; PMID 33667838
- ISL1 (ISL LIM homeobox 1): ExTRI2; PMID 15509772
- MICU1 (mitochondrial calcium uptake 1): ExTRI2 (1 up, 1 down); PMID 33761914, 30158529
- NLRP3 (NLR family pyrin domain containing 3): ExTRI2 (0 up, 2 down); PMID 33667838
- SIX2 (SIX homeobox 2): ExTRI2; PMID 30810761
- SLIT2 (slit guidance ligand 2): ExTRI2; PMID 15509772
- TP53 (tumor protein p53): ExTRI2; PMID 32967107
- TXNIP (thioredoxin interacting protein): ExTRI2; PMID 32967107
- ZIC2 (Zic family zinc finger 2): ExTRI2; PMID 15509772

Targets with no sign in the literature, given a positive sign by the database's default rules (13):
- ALDH1A3 (aldehyde dehydrogenase 1 family member A3): ExTRI2; PMID 27569208
- CD160 (CD160 molecule): ExTRI2; PMID 19626042
- CDK2 (cyclin dependent kinase 2): ExTRI2; PMID 37563111
- CXCL12 (C-X-C motif chemokine ligand 12): ExTRI2; PMID 37772431
- EGFR (epidermal growth factor receptor): ExTRI2; PMID 35126932, 37539336
- EPHA6 (EPH receptor A6): ExTRI2; PMID 21490208
- EPHB1 (EPH receptor B1): ExTRI2; PMID 15509772
- EPO (erythropoietin): ExTRI2; PMID 27088801
- FOXJ1 (forkhead box J1): ExTRI2; PMID 16585573
- NFKBIB (NFKB inhibitor beta): ExTRI2; PMID 16585573
- PTGS2 (prostaglandin-endoperoxide synthase 2): ExTRI2; PMID 31405952
- VEGFA (vascular endothelial growth factor A): ExTRI2; PMID 30792394
- WNT5A (Wnt family member 5A): ExTRI2; PMID 37772431
